Organism: Streptococcus agalactiae serotype III (strain NEM316)

Sub-pathway: glutathione from L-cysteine and L-glutamate
Step 1 of 2: Glutathione biosynthesis bifunctional protein GshAB, gene gshAB (gbs1862), UniProt Q8E399, EC 6.3.2.2, 6.3.2.3
  L-cysteine + L-glutamate + ATP = gamma-L-glutamyl-L-cysteine + ADP + phosphate + H(+) [RHEA:13285]
  gamma-L-glutamyl-L-cysteine + glycine + ATP = glutathione + ADP + phosphate + H(+) [RHEA:13557]
  Cofactors: Mg(2+), Mn(2+)
  Evidence for the pathway: by sequence model
Step 2 of 2: Glutathione biosynthesis bifunctional protein GshAB, gene gshAB (gbs1862), UniProt Q8E399, EC 6.3.2.2, 6.3.2.3
  L-cysteine + L-glutamate + ATP = gamma-L-glutamyl-L-cysteine + ADP + phosphate + H(+) [RHEA:13285]
  gamma-L-glutamyl-L-cysteine + glycine + ATP = glutathione + ADP + phosphate + H(+) [RHEA:13557]
  Cofactors: Mg(2+), Mn(2+)
  Evidence for the pathway: by sequence model

Pathway: glutathione biosynthesis (sulfur metabolism) in Streptococcus agalactiae serotype III (strain NEM316).
